4(4-(5-nitro-furan-2-ylmethylene)-3,5-dioxo-pyrazolidin-1-yl)-benzoic acid ethyl ester
Homo sapiens, Comparative Toxicogenomics Database, MeSH C523934

Interactions in context:
- 4(4-(5-nitro-furan-2-ylmethylene)-3,5-dioxo-pyrazolidin-1-yl)-benzoic acid ethyl ester promotes the reaction [SQSTM1 protein binds to and results in decreased activity of SQSTM1 protein] (PMID 26409479)
- 4(4-(5-nitro-furan-2-ylmethylene)-3,5-dioxo-pyrazolidin-1-yl)-benzoic acid ethyl ester results in decreased activity of and results in decreased ubiquitination of UBA1 protein (PMID 25714994)
